Pathway: tRNA modification
Organism: Bordetella parapertussis (strain 12822 / ATCC BAA-587 / NCTC 13253)

Class: tRNA modification

Member: tRNA-cytidine(32) 2-sulfurtransferase, gene ttcA (BPP4148), UniProt Q7W398, EC 2.8.1.-
  cytidine(32) in tRNA + S-sulfanyl-L-cysteinyl-[cysteine desulfurase] + AH2 + ATP => 2-thiocytidine(32) in tRNA + L-cysteinyl-[cysteine desulfurase] + A + AMP + diphosphate + H(+) [RHEA:57048]
  Cofactors: Mg(2+), [4Fe-4S] cluster
  Location: Cytoplasm
  Evidence for the pathway: by sequence model
